Organism: Homo sapiens
Source: DisGeNet, disease

Members (5):
COQ6, LZTR1, NF1, NF2, SMARCB1

Category: Neurofibromatosis 3